An enzyme

## Reaction
- D-5-monosubstituted hydantoin = L-5-monosubstituted hydantoin

## Reactions in KEGG
- D-5-Monosubstituted hydantoin <=> L-5-Monosubstituted hydantoin (R09704)

## Substrates
- D-5-monosubstituted hydantoin

## Products
- L-5-monosubstituted hydantoin

The enzyme described above: hydantoin racemase
EC 5.1.99.5
Class: Isomerases > Racemases and epimerases > Acting on other compounds
Systematic name: D-5-monosubstituted-hydantoin racemase
Also called: 5'-monosubstituted-hydantoin racemase; HyuA; HyuE

## Comment
- This enzyme, along with N-carbamoylase (EC 3.5.1.77 and EC 3.5.1.87) and hydantoinase, forms part of the reaction cascade known as the "hydantoinase process", which allows the total conversion of D,L-5-monosubstituted hydantoins into optically pure D- or L-amino acids [7]. The enzyme from Pseudomonas sp. (HyuE) has a preference for hydantoins with aliphatic substituents, e.g. D- and L-5-[2-(methylsulfanyl)ethyl]hydantoin, whereas that from Arthrobacter aurescens shows highest activity with arylalkyl substituents, especially 5-benzylhydantoin, at the 5-position [2]. In the enzyme from Sinorhizobium meliloti, Cys76 is responsible for recognition and proton retrieval of D-isomers, while Cys181 is responsible for L-isomer recognition and racemization [6].

## History
- EC 5.1.99.5 created 2008

## References
- Watabe K et al. Purification and characterization of the hydantoin racemase of Pseudomonas sp. strain NS671 expressed in Escherichia coli. J Bacteriol 174:7989-95 (1992) PMID:1459947
- Wiese A et al. Hydantoin racemase from Arthrobacter aurescens DSM 3747: heterologous expression, purification and characterization. J Biotechnol 80:217-30 (2000) PMID:10949312
- Martinez-Rodriguez S et al. Molecular cloning, purification, and biochemical characterization of hydantoin racemase from the legume symbiont Sinorhizobium meliloti CECT 4114. Appl Environ Microbiol 70:625-30 (2004) PMID:14711700
- Martinez-Rodriguez S et al. Biochemical characterization of a novel hydantoin racemase from Agrobacterium tumefaciens C58. Biochimie 86:77-81 (2004) PMID:15016445
- Suzuki S et al. Purification and characterization of hydantoin racemase from Microbacterium liquefaciens AJ 3912. Biosci Biotechnol Biochem 69:530-6 (2005) PMID:15784981
- Martinez-Rodriguez S et al. Site-directed mutagenesis indicates an important role of cysteines 76 and 181 in the catalysis of hydantoin racemase from Sinorhizobium meliloti. Protein Sci 15:2729-38 (2006) PMID:17132860
- Altenbuchner J et al. Hydantoinases and related enzymes as biocatalysts for the synthesis of unnatural chiral amino acids. Curr Opin Biotechnol 12:559-63 (2001) PMID:11849938
